PUS2 (SGD:S000003031)
Organism: Saccharomyces cerevisiae S288C
Type: Gene Ontology causal activity model

Annotated activities:
- PUS2 acts in tRNA pseudouridine synthesis [genetic interaction: PMID 17684231]
- PUS2 acts in mRNA pseudouridine synthesis [mutant phenotype: PMID 25192136]
- PUS2 has pseudouridine synthase activity [mutant phenotype: PMID 17684231]
Other statements:
- PUS2 (located in mitochondrion) [direct assay: PMID 17684231]